Reaction: (R)-6-Hydroxynicotine + Oxygen <=> 5-(N-Methyl-4,5-dihydro-1H-pyrrol-2-yl)pyridin-2-ol + Hydrogen peroxide
KEGG reaction R11050

[Equation]
(R)-6-Hydroxynicotine + Oxygen <=> 5-(N-Methyl-4,5-dihydro-1H-pyrrol-2-yl)pyridin-2-ol + Hydrogen peroxide

[Compounds]
Oxygen (C00007, O2)
Hydrogen peroxide (C00027, H2O2)
(R)-6-Hydroxynicotine (C03043, C10H14N2O)
5-(N-Methyl-4,5-dihydro-1H-pyrrol-2-yl)pyridin-2-ol (C21075, C10H12N2O)

[Substrate-product pairs]
Oxygen / Hydrogen peroxide (RC02755)
(R)-6-Hydroxynicotine / 5-(N-Methyl-4,5-dihydro-1H-pyrrol-2-yl)pyridin-2-ol (RC03336)

[Pathways]
Nicotinate and nicotinamide metabolism (map00760)
Metabolic pathways (map01100)
Microbial metabolism in diverse environments (map01120)

[Modules]
Nicotine degradation, pyridine pathway, nicotine => 2,6-dihydroxypyridine/succinate semialdehyde (M00810)

[Enzymes]
(R)-6-hydroxynicotine oxidase (EC 1.5.3.6)

[Orthologs]
(R)-6-hydroxynicotine oxidase (6-hdno, K19890)

[Comment]
the first step of two-step reaction (see R07170, R11050+R11049)

[Cross-references]
RHEA: 46991
